Compound: [GlcNAc-(1->4)-Mur2Ac(oyl-L-Ala-g-D-Glu-L-Lys-D-Ala-D-Ala)]n-diphosphoundecaprenol
KEGG compound C11826
Also called: [GlcNAc-(1->4)-Mur2Ac(oyl-L-Ala-gamma-D-Glu-L-Lys-D-Ala-D-Ala)]n-diphosphoundecaprenol; [GlcNAc-(1->4)-Mur2Ac(oyl-L-Ala-g-D-Glu-L-Lys-D-Ala-D-Ala)]n+1-diphosphoundecaprenol; [GlcNAc-(1->4)-Mur2Ac(oyl-L-Ala-gamma-D-Glu-L-Lys-D-Ala-D-Ala)]n+1-diphosphoundecaprenol

Properties:
- Formula: C94H156N8O26P2(C39H64N8O19)n-1

Reactions:
- Undecaprenyl-diphospho-N-acetylmuramoyl-(N-acetylglucosamine)-L-alanyl-gamma-D-glutamyl-L-lysyl-D-alanyl-D-alanine + [GlcNAc-(1->4)-Mur2Ac(oyl-L-Ala-g-D-Glu-L-Lys-D-Ala-D-Ala)]n-diphosphoundecaprenol <=> di-trans,poly-cis-Undecaprenyl diphosphate + [GlcNAc-(1->4)-Mur2Ac(oyl-L-Ala-g-D-Glu-L-Lys-D-Ala-D-Ala)]n-diphosphoundecaprenol (R06178, EC 2.4.99.28)

Classification:
- Lipids > PR  Prenol lipids > PR03 Polyprenols > PR0303 Bactoprenol diphosphates

Comment:
- Same as: G10554

Cross-references:
- PubChem: 13990
